Possible mechanism of LRP6 endocytosis and phosphorylation and their relationship to Wnt/Beta-catenin signaling activation
Tyrosine-based Signal Mediates LRP6 Receptor Endocytosis and Desensitization of Wnt/β-Catenin Pathway Signaling. Chia-Chen Liu, et al. J Biol Chem. 2014 Oct 3;289(40):27562-27570. PMC4183796, F6

Possible mechanism of LRP6 endocytosis and phosphorylation and their relationship to Wnt/β-catenin signaling activation. A, in the absence of Wnt ligands, LRP6 is partitioned between lipid raft and non-lipid raft domains at the plasma membrane, which maintains basal levels of Wnt/β-catenin signaling. B, the binding of Wnts to LRP6 and Fz co-receptors promotes their translocation to lipid rafts, where LRP6 is accumulated, phosphorylated (p-LRP6), and internalized in a caveolin-dependent manner, which enhances Wnt/β-catenin signaling. C and D, when clathrin-mediated endocytosis of LRP6 is blocked due to defective endocytosis motifs, LRP6 is distributed mostly in the lipid raft domains. This increase of lipid raft partition of LRP6 leads to further enhanced phosphorylation of the receptor and Wnt/β-catenin signaling activation. Ymt, tyrosine mutant.

Automatic matches of the figure's words to Homo sapiens gene names (unchecked): WNT11, WNT1, WNT7B, WNT2B, WNT5A, WNT2, CLTB, WNT8A, WNT9A, WNT10B, WNT16, WNT4, WNT3A, WNT3, WNT6, WNT7A, CLTC, WNT8B, CLTA, WNT5B, WNT10A, LRP6, WNT9B
